cutimycin biosynthetic gene cluster from Cutibacterium acnes KPA171202 (MIBiG BGC0002311)

Organism: Cutibacterium acnes KPA171202 (NCBI taxon 267747)
Biosynthetic class: ribosomal, RiPP
Locus: CP025935.1, positions 936309-942253
Annotation: completeness unknown, quality questionable.

Compounds
- cutimycin: SMILES C=C(NC(=O)C(=C)NC(=O)C1=NC2=C(C=C1)C1=NC(=CS1)C(=O)N[C@@H]([C@@H](C)O)C(=O)N/C(=C\C)C1=NC(=C(C)O1)C(=O)NC(=C)C(=O)N[C@@H](C(C)C)C(=O)NC(=C)C1=NC(=C(C)O1)C(=O)NC(=C)C(=O)NC(=C)C1=NC2=CO1)C(=O)O; database ids npatlas:NPA033053

Genes, in cluster order
- cbac_04685 (QAZ50816.1; 870 aa, + strand): lanthionine biosynthesis protein. predicted role: biosynthetic; domains Lant_dehydr_N
- cbac_04690 (QAZ52267.1; 307 aa, + strand): lanthionine biosynthesis protein. predicted role: biosynthetic; domains Lant_dehydr_C
- cbac_04695 (QAZ50817.1; 360 aa, + strand): hypothetical protein
- cbac_04700 (QAZ50818.1; 439 aa, + strand): hypothetical protein. predicted role: biosynthetic; domains YcaO, TIGR03604

References: PMID 33208503, doi:10.1126/scitranslmed.aay5445